Ephb3 (MGI:MGI:104770)
GO-CAM causal activity model. Organism: Mus musculus.

Annotated activities:
- Ephb3 has axon guidance receptor activity [PMID 11532925]
- Ephb3 acts causally upstream of or within central nervous system projection neuron axonogenesis (occurs in retina) [PMID 12971893]
- Ephb3 acts causally upstream of or within retinal ganglion cell axon guidance (occurs in retina) [PMID 12971893]
- Ephb3 acts causally upstream of or within axon guidance [PMID 11532925]
- Ephb3 has transmembrane-ephrin receptor activity [PMID 11532925]
Other statements:
- Ephb3 (located in plasma membrane) [PMID 11532925]